# Chlorpromazine hydrochloride (JP18/USP)
KEGG drug D00789
Also called: Sonazine (TN)

## Properties
  Formula: C17H19ClN2S. HCl
  Exact mass: 354.0724
  Mol weight: 355.32

## Efficacy
  Anti-emetic, Antipsychotic

## Diseases
  Schizophrenia
  Acute intermittent porphyria
  Tetanus
  Manic-depressive illness

## Targets
  HTR2
  HRH1
  ADRA2
  DRD2
  CHRM

## Pathways of the targets
  Neuroactive ligand-receptor interaction (hsa04080)
  Cholinergic synapse (hsa04725)
  Serotonergic synapse (hsa04726)
  Dopaminergic synapse (hsa04728)

## Metabolism
  Enzyme: CYP2D6

## Interactions
  CYP inhibition: CYP2D6

## Class
  Cardiovascular agent
  DG01466  Adrenergic receptor antagonist
  DG01465  alpha-Adrenergic receptor antagonist
  DG01460  alpha2-Adrenergic receptor antagonist
  Neuropsychiatric agent
  DG01478  Dopamine antagonist
  DG01474  Dopamine D2-receptor antagonist
  DG01491  Muscarinic cholinergic receptor antagonist
  DG03200  Antipsychotic agent
  DG01905  Phenothiazine antipsychotics
  Anti-allergic agent
  DG01557  Histamine receptor antagonist
  DG01482  Histamine receptor H1 antagonist
  Metabolizing enzyme substrate
  DG01644  CYP2D6 substrate
  Metabolizing enzyme inhibitor
  DG01645  CYP2D6 inhibitor

## Products
  CHLORPROMAZINE (Alembic Pharmaceuticals Limited), CHLORPROMAZINE (Alembic Pharmaceuticals), CHLORPROMAZINE HCI (Dr. Reddy's Laboratories Inc.,), CHLORPROMAZINE HCI (HF Acquisition Co LLC), CHLORPROMAZINE HYDROCHLORIDE (Advagen Pharma), CHLORPROMAZINE HYDROCHLORIDE (American Health Packaging), CHLORPROMAZINE HYDROCHLORIDE (Amneal Pharmaceuticals NY LLC), CHLORPROMAZINE HYDROCHLORIDE (Aurobindo Pharma Limited), CHLORPROMAZINE HYDROCHLORIDE (AvPAK), CHLORPROMAZINE HYDROCHLORIDE (Camber Pharmaceuticals), CHLORPROMAZINE HYDROCHLORIDE (Chartwell RX), CHLORPROMAZINE HYDROCHLORIDE (Coupler LLC), CHLORPROMAZINE HYDROCHLORIDE (Coupler LLC), CHLORPROMAZINE HYDROCHLORIDE (Devatis), CHLORPROMAZINE HYDROCHLORIDE (Eugia US LLC), CHLORPROMAZINE HYDROCHLORIDE (Fresenius Kabi USA), CHLORPROMAZINE HYDROCHLORIDE (Gland Pharma Limited), CHLORPROMAZINE HYDROCHLORIDE (Glenmark Pharmaceuticals), CHLORPROMAZINE HYDROCHLORIDE (Golden State Medical Supply), CHLORPROMAZINE HYDROCHLORIDE (Henry Schein), CHLORPROMAZINE HYDROCHLORIDE (Hikma Pharmaceuticals USA), CHLORPROMAZINE HYDROCHLORIDE (Lannett Company), CHLORPROMAZINE HYDROCHLORIDE (Major Pharmaceuticals), CHLORPROMAZINE HYDROCHLORIDE (Northstar Rx LLC), CHLORPROMAZINE HYDROCHLORIDE (Novadoz Pharmaceuticals LLC), CHLORPROMAZINE HYDROCHLORIDE (Novadoz Pharmaceuticals LLC), CHLORPROMAZINE HYDROCHLORIDE (Piramal Critical Care), CHLORPROMAZINE HYDROCHLORIDE (REMEDYREPACK), CHLORPROMAZINE HYDROCHLORIDE (REMEDYREPACK), CHLORPROMAZINE HYDROCHLORIDE (REMEDYREPACK), CHLORPROMAZINE HYDROCHLORIDE (REMEDYREPACK), CHLORPROMAZINE HYDROCHLORIDE (REMEDYREPACK), CHLORPROMAZINE HYDROCHLORIDE (REMEDYREPACK), CHLORPROMAZINE HYDROCHLORIDE (REMEDYREPACK), CHLORPROMAZINE HYDROCHLORIDE (REMEDYREPACK), CHLORPROMAZINE HYDROCHLORIDE (Sandoz), CHLORPROMAZINE HYDROCHLORIDE (Sun Pharmaceutical Industries), CHLORPROMAZINE HYDROCHLORIDE (Upsher-Smith Laboratories), CHLORPROMAZINE HYDROCHLORIDE (Zameer Pharmaceuticals LLC), CHLORPROMAZINE HYDROCHLORIDE (Zydus Lifesciences Limited), CHLORPROMAZINE HYDROCHLORIDE (Zydus Lifesciences Limited), CHLORPROMAZINE HYDROCHLORIDE (Zydus Pharmaceuticals (USA)), CHLORPROMAZINE HYDROCHLORIDE (Zydus Pharmaceuticals USA)

## Classification
  Anatomical Therapeutic Chemical (ATC) classification > N NERVOUS SYSTEM > N05 PSYCHOLEPTICS > N05A ANTIPSYCHOTICS > N05AA Phenothiazines with aliphatic side-chain > N05AA01 Chlorpromazine
  USP drug classification > Antiemetics > Antiemetics, Other > Chlorpromazine
  USP drug classification > Antipsychotics > 1st Generation/Typical > Chlorpromazine
  Therapeutic category of drugs in Japan > 1  Agents affecting nervous system and sensory organs > 11  Agents affecting central nervous system > 117  Psychotropics > 1171  Chlorpromazines
  Drug groups > Cardiovascular agent > DG01466  Adrenergic receptor antagonist > DG01465  alpha-Adrenergic receptor antagonist > DG01460  alpha2-Adrenergic receptor antagonist > DG00867  Chlorpromazine
  Drug groups > Neuropsychiatric agent > DG01478  Dopamine antagonist > DG01474  Dopamine D2-receptor antagonist > DG00867  Chlorpromazine
  Drug groups > Neuropsychiatric agent > DG01491  Muscarinic cholinergic receptor antagonist > DG00867  Chlorpromazine
  Drug groups > Neuropsychiatric agent > DG03200  Antipsychotic agent > DG01905  Phenothiazine antipsychotics > DG00867  Chlorpromazine
  Drug groups > Anti-allergic agent > DG01557  Histamine receptor antagonist > DG01482  Histamine receptor H1 antagonist > DG00867  Chlorpromazine
  Drug groups > Metabolizing enzyme substrate > DG01644  CYP2D6 substrate > DG00867  Chlorpromazine
  Drug groups > Metabolizing enzyme inhibitor > DG01645  CYP2D6 inhibitor > DG00867  Chlorpromazine
  Drug classes > Anti-allergic agent > DG01482  Histamine receptor H1 antagonist
  Target-based classification of drugs > G Protein-coupled receptors > Rhodopsin family > Acetylcholine (muscarinic) > CHRM
  Target-based classification of drugs > G Protein-coupled receptors > Rhodopsin family > Adrenaline > ADRA2
  Target-based classification of drugs > G Protein-coupled receptors > Rhodopsin family > Dopamine > DRD2
  Target-based classification of drugs > G Protein-coupled receptors > Rhodopsin family > Histamine > HRH1
  Target-based classification of drugs > G Protein-coupled receptors > Rhodopsin family > Serotonin > HTR2
  Drugs listed in the Japanese Pharmacopoeia > Chemicals
  Drug metabolizing enzymes and transporters [br08309.html] > Drug metabolizing enzymes

## Comment
  Phenothiazine derivative
  Same as: C07952
  Therapeutic category: 1171
  ATC code: N05AA01
  Chemical structure group: DG00867
  Product (DG00867): D00789<JP/US> D04034<JP>

## Cross-references
  CAS: 69-09-0
  PubChem: 7847854
  ChEBI: 3649
  LigandBox: D00789
  NIKKAJI: J237.634B
